Organism: Synechococcus sp. (strain RCC307)

Member: Phosphomethylpyrimidine synthase, gene thiC (SynRCC307_0129), UniProt A5GQ73, EC 4.1.99.17
  5-amino-1-(5-phospho-beta-D-ribosyl)imidazole + S-adenosyl-L-methionine = 4-amino-2-methyl-5-(phosphooxymethyl)pyrimidine + CO + 5'-deoxyadenosine + formate + L-methionine + 3 H(+) [RHEA:24840]
  Cofactors: [4Fe-4S] cluster
  Function: Catalyzes the synthesis of the hydroxymethylpyrimidine phosphate (HMP-P) moiety of thiamine from aminoimidazole ribotide (AIR) in a radical S-adenosyl-L-methionine (SAM)-dependent reaction.
  Evidence for the pathway: by sequence model

Pathway: thiamine diphosphate biosynthesis (cofactor biosynthesis) in Synechococcus sp. (strain RCC307).
